MNXR176113: RXN-11641.c

Reaction: (S)-Dihydrodaidzein (MNXM11374) + H(+) (MNXM1) + O2 (MNXM735438) + NADPH (MNXM738702) = (3R)-2'-hydroxydihydrodaidzein (MNXM2770) + NADP(+) (MNXM5) + H2O (WATER)
Mass and charge balanced.
Compounds:
- (S)-Dihydrodaidzein (MNXM11374; keggC:C22557), C15H12O4, charge 0, SMILES O=C1C2=C(C=C(O)C=C2)OC[C@@H]1C1=CC=C(O)C=C1
- H(+) (MNXM1; mnx:PROTON), H, charge 1, SMILES [H+]
- O2 (MNXM735438; chebi:15379), O2, charge 0, SMILES O=O
- NADPH (MNXM738702; chebi:57783), C21H26N7O17P3, charge -4, SMILES NC(=O)C1=CN([C@@H]2O[C@H](COP(=O)([O-])OP(=O)([O-])OC[C@H]3O[C@@H](N4C=NC5=C4N=CN=C5N)[C@H](OP(=O)([O-])[O-])[C@@H]3O)[C@@H](O)[C@H]2O)C=CC1
- (3R)-2'-hydroxydihydrodaidzein (MNXM2770; metacycM:2-HYDROXY-23-DIHYDRODAIDZEIN), C15H12O5, charge 0, SMILES O=C1C2=C(C=C(O)C=C2)OC[C@H]1C1=CC=C(O)C=C1O
- NADP(+) (MNXM5; chebi:58349), C21H25N7O17P3, charge -3, SMILES NC(=O)C1=CC=C[N+]([C@@H]2O[C@H](COP(=O)([O-])OP(=O)([O-])OC[C@H]3O[C@@H](N4C=NC5=C4N=CN=C5N)[C@H](OP(=O)([O-])[O-])[C@@H]3O)[C@@H](O)[C@H]2O)=C1
- H2O (WATER; mnx:WATER), H2O, charge 0, SMILES [H]O[H]
EC numbers: 1.14.13.89 (Transferred entry: 1.14.14.90)

The same reaction in each source database:
- ModelSEED rxn22014 (RXN-11641.c): NADPH + O2 + H+ + (S)-4',7-dihydroxyisoflavanone = H2O + NADP + 2'-Hydroxydihydrodaidzein
- ModelSEED rxn28200 (RXN-11641.v): NADPH + O2 + H+ + (S)-4',7-dihydroxyisoflavanone = H2O + NADP + 2'-Hydroxydihydrodaidzein
